SynGO synapse annotation of Arhgef15
GO-CAM causal activity model. Organism: Mus musculus.
Rationale: Fig.2: "Dendritic Ephexin5 levels are reduced in response to increased neural activity" - "After 2-3 days of expression, we found that E5-GFP was present in the dendrite and concentrated in dendritic spines (Fig. 2A). T" Fig.3: "Ephexin5-GFP is enriched at sites of new spine outgrowth" - "Remarkably, we also found that E5-GFP was enriched on the dendrite at sites of new spine outgrowth, even 20 min before the appearance of the new spine (G/R 0.044 ± 0.006; p < 0.001; Fig. 3A, B). ". Experimental description: - "Organotypic hippocampal slice cultures were prepared as described (Stoppini et al., 1991) from postnatal day (P)6-7 Sprague-Dawley rats..." - Species of overexpressed Ephexin5; Arhgef15; Kiaa0915 is not stated in the paper. Authors were contacted for additional information. Answer: "Dear Pim van Nierop, Andrew Hamilton, lead author of the paper, says that the species is mouse. All the best, Karen and Andrew"

Annotated activities:
1. activity of Arhgef15 [microscopy, over expression analysis: PMID 28185854]
   occurs in: postsynapse (part of glutamatergic synapse (part of hippocampal formation)) [PMID 28185854]

Gene products: Arhgef15